Lipopolysaccharides (part 5 of 14)
Rattus norvegicus, Comparative Toxicogenomics Database, MeSH D008070

- nimesulide inhibits the reaction [[IFNG protein co-treated with Lipopolysaccharides] results in increased abundance of Dinoprostone] (PMID 12911628)
- Nitric Oxide affects the susceptibility to [IFNG protein co-treated with Lipopolysaccharides] (PMID 16307444)
- pimagedine inhibits the reaction [[IFNG protein co-treated with Lipopolysaccharides] results in increased abundance of Nitric Oxide] (PMID 12911628)
- Polyphenols inhibits the reaction [[Lipopolysaccharides co-treated with IFNG protein co-treated with TNF protein] results in increased abundance of Nitric Oxide] (PMID 16366677)
- Polyphenols inhibits the reaction [[Lipopolysaccharides co-treated with IFNG protein co-treated with TNF protein] results in increased abundance of Reactive Oxygen Species] (PMID 16366677)
- Polyphenols inhibits the reaction [[Lipopolysaccharides co-treated with IFNG protein co-treated with TNF protein] results in increased expression of NOS2 mRNA] (PMID 16366677)
- Polyphenols promotes the reaction [[Lipopolysaccharides co-treated with IFNG protein co-treated with TNF protein] results in increased expression of SOD2 protein] (PMID 16366677)
- [pyrazolanthrone co-treated with Manganese] inhibits the reaction [[Lipopolysaccharides co-treated with IFNG protein] results in increased abundance of Nitric Oxide] (PMID 16488514)
- pyrazolanthrone inhibits the reaction [[Lipopolysaccharides co-treated with IFNG protein] results in increased abundance of Nitric Oxide] (PMID 16488514)
- pyrazolanthrone inhibits the reaction [Manganese promotes the reaction [[Lipopolysaccharides co-treated with IFNG protein] results in increased expression of NOS2 mRNA]] (PMID 16488514)
- pyrazolanthrone inhibits the reaction [Manganese promotes the reaction [[Lipopolysaccharides co-treated with IFNG protein] results in increased expression of TNF protein]] (PMID 16488514)
- pyrazolanthrone results in decreased susceptibility to [IFNG protein co-treated with Lipopolysaccharides] (PMID 16307444)
- Quercetin promotes the reaction [[Lipopolysaccharides co-treated with IFNG protein co-treated with TNF protein] results in increased expression of SOD2 protein] (PMID 16366677)
- Ranitidine promotes the reaction [Lipopolysaccharides results in increased expression of IFNG mRNA] (PMID 16415329)
- Ranitidine promotes the reaction [Lipopolysaccharides results in increased expression of IFNG protein] (PMID 16415329, 17698507)
- Resveratrol inhibits the reaction [[Lipopolysaccharides co-treated with IFNG protein co-treated with TNF protein] results in increased abundance of Nitric Oxide] (PMID 16366677)
- Resveratrol inhibits the reaction [[Lipopolysaccharides co-treated with IFNG protein co-treated with TNF protein] results in increased abundance of Reactive Oxygen Species] (PMID 16366677)
- Resveratrol inhibits the reaction [[Lipopolysaccharides co-treated with IFNG protein co-treated with TNF protein] results in increased expression of NOS2 mRNA] (PMID 16366677)
- Resveratrol inhibits the reaction [[Lipopolysaccharides co-treated with IFNG protein co-treated with TNF protein] results in increased expression of NOS2 protein] (PMID 16366677)
- Resveratrol promotes the reaction [[Lipopolysaccharides co-treated with IFNG protein co-treated with TNF protein] results in increased expression of SOD2 protein] (PMID 16366677)
- Rimonabant inhibits the reaction [(3R)-((2,3-dihydro-5-methyl-3-((4-morpholinyl)methyl)pyrrolo-(1,2,3-de)-1,4-benzoxazin-6-yl)(1-naphthalenyl))methanone inhibits the reaction [[Lipopolysaccharides co-treated with IFNG protein] results in increased abundance of Nitric Oxide]] (PMID 11520904)
- Rimonabant inhibits the reaction [Cannabinol inhibits the reaction [[Lipopolysaccharides co-treated with IFNG protein] results in increased abundance of Nitric Oxide]] (PMID 11520904)
- Rimonabant inhibits the reaction [[Lipopolysaccharides co-treated with IFNG protein co-treated with (3R)-((2,3-dihydro-5-methyl-3-((4-morpholinyl)methyl)pyrrolo-(1,2,3-de)-1,4-benzoxazin-6-yl)(1-naphthalenyl))methanone] results in decreased expression of NOS2 mRNA] (PMID 11520904)
- Saponins inhibits the reaction [[Lipopolysaccharides co-treated with IFNG protein co-treated with TNF protein] results in increased expression of NOS2 mRNA] (PMID 16366677)
- Saponins inhibits the reaction [[Lipopolysaccharides co-treated with IFNG protein co-treated with TNF protein] results in increased expression of NOS2 protein] (PMID 16366677)
- Saponins inhibits the reaction [[Lipopolysaccharides co-treated with IFNG protein co-treated with TNF protein] results in increased expression of SOD2 protein] (PMID 16366677)
- [SB 203580 co-treated with Manganese] inhibits the reaction [[Lipopolysaccharides co-treated with IFNG protein] results in increased abundance of Nitric Oxide] (PMID 16488514)
- SB 203580 inhibits the reaction [[IFNG protein co-treated with Lipopolysaccharides] results in increased abundance of Nitric Oxide] (PMID 12911628)
- SB 203580 inhibits the reaction [[IFNG protein co-treated with Lipopolysaccharides] results in increased expression of NOS2 protein] (PMID 12911628)
- SB 203580 inhibits the reaction [[IFNG protein co-treated with Lipopolysaccharides] results in increased expression of PTGS2 protein] (PMID 12911628)
- SB 203580 inhibits the reaction [[Lipopolysaccharides co-treated with IFNG protein] results in increased abundance of Nitric Oxide] (PMID 16488514)
- SB 203580 inhibits the reaction [Manganese promotes the reaction [[Lipopolysaccharides co-treated with IFNG protein] results in increased expression of NOS2 mRNA]] (PMID 16488514)
- SB 203580 inhibits the reaction [Manganese promotes the reaction [[Lipopolysaccharides co-treated with IFNG protein] results in increased expression of TNF protein]] (PMID 16488514)
- [U 0126 co-treated with Manganese] inhibits the reaction [[Lipopolysaccharides co-treated with IFNG protein] results in increased abundance of Nitric Oxide] (PMID 16488514)
- U 0126 inhibits the reaction [[Lipopolysaccharides co-treated with IFNG protein] results in increased abundance of Nitric Oxide] (PMID 16488514)
- U 0126 inhibits the reaction [Manganese promotes the reaction [[Lipopolysaccharides co-treated with IFNG protein] results in increased expression of NOS2 mRNA]] (PMID 16488514)
- U 0126 inhibits the reaction [Manganese promotes the reaction [[Lipopolysaccharides co-treated with IFNG protein] results in increased expression of TNF protein]] (PMID 16488514)
- Ursodeoxycholic Acid inhibits the reaction [[Lipopolysaccharides co-treated with IFNG protein] results in increased abundance of Nitric Oxide] (PMID 12620498)
- Ursodeoxycholic Acid inhibits the reaction [[Lipopolysaccharides co-treated with IFNG protein] results in increased expression of NOS2 mRNA] (PMID 12620498)
- Ursodeoxycholic Acid inhibits the reaction [[Lipopolysaccharides co-treated with IFNG protein] results in increased expression of NOS2 protein] (PMID 12620498)
- [Lipopolysaccharides co-treated with Ranitidine] results in increased expression of IFRD1 mRNA (PMID 16415329)
- gadolinium chloride inhibits the reaction [Lipopolysaccharides results in decreased expression of IGF1 protein] (PMID 16522730)
- Honghua extract, Carthamus tinctorius inhibits the reaction [Lipopolysaccharides results in decreased expression of IGF1 protein] (PMID 31486215)
- [Lipopolysaccharides co-treated with Rutin] results in decreased expression of IGF1 mRNA (PMID 28693884)
- Tretinoin inhibits the reaction [Lipopolysaccharides results in increased expression of IGF1 mRNA] (PMID 16448778)
- Tretinoin inhibits the reaction [Lipopolysaccharides results in increased expression of IGF1 protein] (PMID 16448778)
- Honghua extract, Carthamus tinctorius inhibits the reaction [Lipopolysaccharides results in decreased expression of and results in decreased phosphorylation of IGF1R protein] (PMID 31486215)
- IGF1R protein affects the reaction [Honghua extract, Carthamus tinctorius inhibits the reaction [Lipopolysaccharides results in increased phosphorylation of NPPA protein]] (PMID 31714667)
- IGF1R protein affects the reaction [Honghua extract, Carthamus tinctorius inhibits the reaction [Lipopolysaccharides results in increased phosphorylation of NPPB protein]] (PMID 31714667)
- Lipopolysaccharides results in decreased expression of and results in decreased phosphorylation of IGF1R protein (PMID 31486215)
- tyrphostin AG 1024 inhibits the reaction [Honghua extract, Carthamus tinctorius inhibits the reaction [Lipopolysaccharides results in decreased expression of IGF1R protein]] (PMID 31486215)
- Tretinoin inhibits the reaction [Lipopolysaccharides results in increased expression of IGF2 mRNA] (PMID 16448778)
- Tretinoin inhibits the reaction [Lipopolysaccharides results in increased expression of IGF2 protein] (PMID 16448778)
- Honghua extract, Carthamus tinctorius inhibits the reaction [Lipopolysaccharides results in increased expression of IGF2R protein] (PMID 31714667)
- gadolinium chloride inhibits the reaction [Lipopolysaccharides results in decreased expression of IGFBP3 protein] (PMID 16522730)
- Heparin inhibits the reaction [[Lipopolysaccharides co-treated with Ranitidine] results in increased expression of IGSF10 mRNA] (PMID 16401727)
- [Lipopolysaccharides co-treated with Ranitidine] results in increased expression of IGSF10 mRNA (PMID 16401727)
- Apigenin inhibits the reaction [Lipopolysaccharides results in increased phosphorylation of IKBKB protein] (PMID 25557508)
- Rosiglitazone inhibits the reaction [Lipopolysaccharides results in increased expression of IKBKB mRNA] (PMID 17594812)
- Rosiglitazone inhibits the reaction [Lipopolysaccharides results in increased expression of IKBKB protein] (PMID 17594812)
- wuzi yanzong analog inhibits the reaction [Lipopolysaccharides results in increased phosphorylation of IKBKB protein] (PMID 21893401)
- [alpha-Tocopherol co-treated with Lipopolysaccharides] results in increased expression of IL10 mRNA (PMID 24333275)
- Aminoimidazole Carboxamide analog inhibits the reaction [Lipopolysaccharides results in increased expression of IL10 protein] (PMID 19853624)
- Ascorbic Acid inhibits the reaction [Formaldehyde promotes the reaction [Lipopolysaccharides results in increased expression of IL10 mRNA]] (PMID 27020608)
- cordycepin promotes the reaction [Lipopolysaccharides results in increased secretion of IL10 protein] (PMID 29702279)
- Curcumin affects the reaction [Lipopolysaccharides affects the expression of IL10 protein] (PMID 35549587)
- dexamethasone 21-phosphate inhibits the reaction [Lipopolysaccharides results in decreased expression of IL10 protein] (PMID 36996615)
- [dorsomorphin co-treated with Lipopolysaccharides] results in increased expression of IL10 protein (PMID 19853624)
- dorsomorphin inhibits the reaction [Aminoimidazole Carboxamide analog inhibits the reaction [Lipopolysaccharides results in increased expression of IL10 protein]] (PMID 19853624)
- Ethanol inhibits the reaction [Lipopolysaccharides results in increased expression of IL10 mRNA] (PMID 17887948)
- Formaldehyde promotes the reaction [Lipopolysaccharides results in increased expression of IL10 mRNA] (PMID 25845602, 27020608)
- Formaldehyde promotes the reaction [Lipopolysaccharides results in increased expression of IL10 protein] (PMID 25845602)
- gossypin inhibits the reaction [Lipopolysaccharides results in decreased expression of IL10 protein] (PMID 37148149)
- [kaempferol inhibits the reaction [Lipopolysaccharides co-treated with TNF protein]] which results in decreased secretion of IL10 protein (PMID 36049518)
- [Lipopolysaccharides co-treated with Simvastatin] results in increased expression of and results in increased secretion of IL10 protein (PMID 25674200)
- [Lipopolysaccharides co-treated with TNF protein] results in decreased secretion of IL10 protein (PMID 36049518)
- Lipopolysaccharides promotes the reaction [Rutin results in increased expression of IL10 mRNA] (PMID 28693884)
- Lipopolysaccharides results in increased expression of and results in increased secretion of IL10 protein (PMID 25674200)
- Ranitidine promotes the reaction [Lipopolysaccharides results in increased expression of IL10 protein] (PMID 17698507)
- [sodium arsenite co-treated with Lipopolysaccharides] results in increased expression of IL10 mRNA (PMID 33766721)
- T0901317 promotes the reaction [Lipopolysaccharides results in increased expression of IL10 protein] (PMID 21939782)
- tin protoporphyrin IX inhibits the reaction [cordycepin promotes the reaction [Lipopolysaccharides results in increased secretion of IL10 protein]] (PMID 29702279)
- gossypin inhibits the reaction [Lipopolysaccharides results in increased expression of IL13 protein] (PMID 37148149)
- gossypin inhibits the reaction [Lipopolysaccharides results in increased expression of IL17A protein] (PMID 37148149)
- 4-phenylbutyric acid inhibits the reaction [Lipopolysaccharides results in increased secretion of IL18 protein] (PMID 37654027)
- gossypin inhibits the reaction [Lipopolysaccharides results in increased expression of IL18 protein] (PMID 37148149)
- [Lipopolysaccharides co-treated with Adenosine Triphosphate] results in increased expression of IL18 protein (PMID 35962723)
- MIR219A1 mRNA inhibits the reaction [[Lipopolysaccharides co-treated with Adenosine Triphosphate] results in increased expression of IL18 protein] (PMID 35962723)
- [Particulate Matter co-treated with Lipopolysaccharides] results in increased expression of IL18 protein (PMID 35285579)
- 2,3-bis(4-hydroxyphenyl)-propionitrile inhibits the reaction [Lipopolysaccharides results in increased secretion of IL1A protein] (PMID 21127968)
- 4,4',4''-(4-propyl-((1)H)-pyrazole-1,3,5-triyl) tris-phenol inhibits the reaction [Lipopolysaccharides results in increased secretion of IL1A protein] (PMID 21127968)
- [Asbestos, Crocidolite co-treated with Lipopolysaccharides] results in increased expression of IL1A mRNA (PMID 9400719)
- [Asbestos, Serpentine co-treated with Lipopolysaccharides] results in increased expression of IL1A mRNA (PMID 9400719)
- Estradiol inhibits the reaction [Lipopolysaccharides results in increased secretion of IL1A protein] (PMID 21127968)
- [Glycolipids analog co-treated with Lipopolysaccharides] results in increased expression of IL1A mRNA (PMID 16374148)
- Lipopolysaccharides promotes the reaction [Zymosan results in increased expression of IL1A protein] (PMID 16192389)
- [potassium octatitanate co-treated with Lipopolysaccharides] results in increased expression of IL1A mRNA (PMID 9400719)
- [RCF-1 fiber co-treated with Lipopolysaccharides] results in increased expression of IL1A mRNA (PMID 9400719)
- 1,3-bis(4-hydroxyphenyl)-4-methyl-5-(4-(2-piperidinylethoxy)phenol)-1H-pyrazole inhibits the reaction [notoginsenoside R1 inhibits the reaction [Lipopolysaccharides results in increased expression of IL1B mRNA]] (PMID 25738436)
- 2,3-bis(4-hydroxyphenyl)-propionitrile inhibits the reaction [Lipopolysaccharides results in increased secretion of IL1B protein] (PMID 21127968)
- 3-(2-hydroxy-4-(1,1-dimethylheptyl)phenyl)-4-(3-hydroxypropyl)cyclohexanol inhibits the reaction [Lipopolysaccharides results in increased expression of IL1B protein] (PMID 21492165)
- 3-methyladenine promotes the reaction [[Zearalenone co-treated with Lipopolysaccharides] results in increased expression of IL1B protein modified form] (PMID 31586597)
- 4,4',4''-(4-propyl-((1)H)-pyrazole-1,3,5-triyl) tris-phenol inhibits the reaction [Lipopolysaccharides results in increased secretion of IL1B protein] (PMID 21127968)
- 4-phenylbutyric acid inhibits the reaction [Lipopolysaccharides results in increased secretion of IL1B protein] (PMID 37654027)
- Acetylcysteine analog inhibits the reaction [Lipopolysaccharides results in increased expression of IL1B protein] (PMID 18257742)
- Acetylcysteine inhibits the reaction [[Buthionine Sulfoximine co-treated with Lipopolysaccharides] results in increased secretion of IL1B protein] (PMID 11970852)
- Acetylcysteine inhibits the reaction [Lipopolysaccharides results in increased secretion of IL1B protein] (PMID 11970852)
- Aminoimidazole Carboxamide analog promotes the reaction [Lipopolysaccharides results in increased expression of IL1B protein] (PMID 19853624)
- Apigenin inhibits the reaction [Lipopolysaccharides results in increased expression of IL1B protein] (PMID 25557508)
- arsenic disulfide inhibits the reaction [Lipopolysaccharides results in increased expression of IL1B mRNA] (PMID 21438402)
- arsenic disulfide inhibits the reaction [Lipopolysaccharides results in increased secretion of IL1B mRNA] (PMID 21438402)
- [Arsenic Trioxide co-treated with Lipopolysaccharides] results in increased expression of IL1B protein (PMID 30660605)
- Ascorbic Acid inhibits the reaction [Lipopolysaccharides results in increased expression of IL1B mRNA] (PMID 15612528)
- Aspirin inhibits the reaction [[Lipopolysaccharides co-treated with TNF protein co-treated with IL1B protein] results in increased activity of NFKB1 protein] (PMID 11826407)
- Aspirin inhibits the reaction [[Lipopolysaccharides co-treated with TNF protein co-treated with IL1B protein] results in increased activity of RELA protein] (PMID 11826407)
- butaprost inhibits the reaction [Lipopolysaccharides results in decreased degradation of IL1B protein] (PMID 25715797)
- Buthionine Sulfoximine promotes the reaction [Lipopolysaccharides results in increased secretion of IL1B protein] (PMID 11970852, 12433058)
- Cannabidiol inhibits the reaction [Lipopolysaccharides results in increased expression of IL1B protein] (PMID 21492165)
- cannabigerol inhibits the reaction [Lipopolysaccharides results in increased secretion of IL1B protein] (PMID 22971837)
- Carmustine promotes the reaction [Lipopolysaccharides results in increased secretion of IL1B protein] (PMID 11970852, 12433058)
- Carrageenan promotes the reaction [Lipopolysaccharides results in increased expression of IL1B mRNA] (PMID 22330755)
- Ciprofloxacin inhibits the reaction [Irinotecan inhibits the reaction [Lipopolysaccharides results in increased expression of IL1B protein]] (PMID 19401694)
- Clenbuterol inhibits the reaction [Lipopolysaccharides results in increased expression of IL1B protein] (PMID 15021963)
- Curcumin inhibits the reaction [Lipopolysaccharides results in increased expression of IL1B mRNA] (PMID 18368483)
- dorsomorphin inhibits the reaction [Aminoimidazole Carboxamide promotes the reaction [Lipopolysaccharides results in increased expression of IL1B protein]] (PMID 19853624)
- Drugs, Chinese Herbal inhibits the reaction [Lipopolysaccharides results in increased expression of IL1B protein] (PMID 34874107)
- Edaravone inhibits the reaction [Lipopolysaccharides results in increased expression of IL1B protein] (PMID 15629513)
- Estradiol inhibits the reaction [Lipopolysaccharides results in increased secretion of IL1B protein] (PMID 21127968)
- Fulvestrant inhibits the reaction [notoginsenoside R1 inhibits the reaction [Lipopolysaccharides results in increased expression of IL1B mRNA]] (PMID 25738436)
- ganoderic acid A inhibits the reaction [Lipopolysaccharides results in increased expression of IL1B protein] (PMID 39111524)
- Glucosamine inhibits the reaction [Lipopolysaccharides results in increased expression of IL1B mRNA] (PMID 20737476)
- [Glycolipids analog co-treated with Lipopolysaccharides] results in increased expression of IL1B mRNA (PMID 16374148)
- gossypin inhibits the reaction [Lipopolysaccharides results in increased expression of IL1B protein] (PMID 37148149)
- hydroquinone inhibits the reaction [Lipopolysaccharides results in increased secretion of IL1B protein] (PMID 22717997)
- IMMLG5521 inhibits the reaction [Lipopolysaccharides results in increased secretion of IL1B protein] (PMID 23850278)
- Irinotecan inhibits the reaction [Lipopolysaccharides results in increased expression of IL1B protein] (PMID 19401694)
- Lenalidomide inhibits the reaction [[Arsenic Trioxide co-treated with Lipopolysaccharides] results in increased expression of IL1B protein] (PMID 30660605)
- [Lipopolysaccharides co-treated with Adenosine Triphosphate] results in increased expression of IL1B protein (PMID 35962723)
- [Lipopolysaccharides co-treated with Titanium] results in increased expression of IL1B mRNA (PMID 21308757)
- [Lipopolysaccharides co-treated with TNF protein co-treated with IL1B protein] results in decreased expression of NFKBIA protein (PMID 11826407)
- [Lipopolysaccharides co-treated with TNF protein co-treated with IL1B protein] results in increased activity of NFKB1 protein (PMID 11826407)
- [Lipopolysaccharides co-treated with TNF protein co-treated with IL1B protein] results in increased activity of RELA protein (PMID 11826407)
- [Lipopolysaccharides co-treated with TNF protein co-treated with IL1B protein] results in increased expression of and results in increased activity of NOS2 protein (PMID 11826407)
- [Lipopolysaccharides co-treated with TNF protein co-treated with IL1B protein] results in increased expression of and results in increased activity of PTGS2 protein (PMID 11826407)
- Lipopolysaccharides inhibits the reaction [Rutin results in decreased expression of IL1B mRNA] (PMID 28693884)
- Lipopolysaccharides promotes the reaction [Doxorubicin results in increased secretion of IL1B protein] (PMID 8132220)
- Lipopolysaccharides promotes the reaction [Zymosan results in increased expression of IL1B protein] (PMID 16192389)
- Lipopolysaccharides results in increased expression of and results in increased secretion of IL1B protein (PMID 16376436, 18368483)
- loganin inhibits the reaction [Lipopolysaccharides results in increased expression of IL1B mRNA] (PMID 35279615)
- Magnesium deficiency promotes the reaction [Lipopolysaccharides results in increased expression of IL1B protein] (PMID 13679239)
- MIR141 inhibits the reaction [Lipopolysaccharides results in increased expression of IL1B mRNA] (PMID 34289745)
- MIR141 inhibits the reaction [Lipopolysaccharides results in increased expression of IL1B protein] (PMID 34289745)
- MIR16-2 inhibits the reaction [Lipopolysaccharides results in increased expression of IL1B protein] (PMID 31777165)
- MIR219A1 mRNA inhibits the reaction [[Lipopolysaccharides co-treated with Adenosine Triphosphate] results in increased expression of IL1B protein] (PMID 35962723)
- morroniside inhibits the reaction [Lipopolysaccharides results in increased expression of IL1B mRNA] (PMID 35279615)
- MW167 inhibits the reaction [Lipopolysaccharides results in increased secretion of IL1B protein] (PMID 37671635)
- N-(1,2,3,5,6,7-hexahydro-S-indacen-4-ylcarbamoyl)-4-(2-hydroxy-2-propanyl)-2-furansulfonamide inhibits the reaction [[Arsenic Trioxide co-treated with Lipopolysaccharides] results in increased expression of IL1B protein] (PMID 30660605)
- N-(1,2,3,5,6,7-hexahydro-S-indacen-4-ylcarbamoyl)-4-(2-hydroxy-2-propanyl)-2-furansulfonamide inhibits the reaction [[Zearalenone co-treated with Lipopolysaccharides] results in increased expression of IL1B mRNA] (PMID 31586597)
- N-(1,2,3,5,6,7-hexahydro-S-indacen-4-ylcarbamoyl)-4-(2-hydroxy-2-propanyl)-2-furansulfonamide inhibits the reaction [[Zearalenone co-treated with Lipopolysaccharides] results in increased expression of IL1B protein modified form] (PMID 31586597)
- NANOG inhibits the reaction [Lipopolysaccharides results in increased expression of IL1B mRNA] (PMID 22200792)
- NANOG inhibits the reaction [Lipopolysaccharides results in increased expression of IL1B protein] (PMID 22200792)
- NFE2L2 protein affects the reaction [Probucol inhibits the reaction [Lipopolysaccharides results in increased expression of IL1B protein]] (PMID 28881715)
- nitroaspirin inhibits the reaction [Lipopolysaccharides results in increased expression of IL1B protein] (PMID 12473561)
- nitroflurbiprofen inhibits the reaction [Lipopolysaccharides results in increased expression of IL1B protein] (PMID 16491094)
- NLRP3 protein promotes the reaction [[Zearalenone co-treated with Lipopolysaccharides] results in increased expression of IL1B protein modified form] (PMID 31586597)
- notoginsenoside R1 inhibits the reaction [Lipopolysaccharides results in increased expression of IL1B mRNA] (PMID 25738436)
- Organoselenium Compounds inhibits the reaction [Lipopolysaccharides results in increased expression of IL1B mRNA] (PMID 18538761)
- [Particulate Matter co-treated with Lipopolysaccharides] results in increased expression of IL1B protein (PMID 35285579)
- Pentoxifylline inhibits the reaction [Ranitidine promotes the reaction [Lipopolysaccharides results in increased expression of IL1B protein]] (PMID 17698507)
- platycodin D inhibits the reaction [Lipopolysaccharides results in increased expression of IL1B protein] (PMID 29375565)
- Probucol inhibits the reaction [Lipopolysaccharides results in increased expression of IL1B protein] (PMID 28881715)
- pyrrolidine dithiocarbamic acid inhibits the reaction [Lipopolysaccharides results in increased secretion of IL1B protein] (PMID 11970852)
- pyrrolidine dithiocarbamic acid inhibits the reaction [[Zearalenone co-treated with Lipopolysaccharides] results in increased expression of IL1B mRNA] (PMID 31586597)
- Ranitidine promotes the reaction [Lipopolysaccharides results in increased expression of IL1B protein] (PMID 17698507)
- rhoifolin inhibits the reaction [Lipopolysaccharides results in increased secretion of IL1B protein] (PMID 32617861)
- Rosiglitazone inhibits the reaction [Lipopolysaccharides results in increased expression of IL1B mRNA] (PMID 17950491)
- Rosiglitazone inhibits the reaction [Lipopolysaccharides results in increased secretion of IL1B protein] (PMID 17950491)
- Roxithromycin inhibits the reaction [Lipopolysaccharides results in increased secretion of IL1B protein] (PMID 18197913)
- Salicylates inhibits the reaction [[Lipopolysaccharides co-treated with TNF protein co-treated with IL1B protein] results in increased activity of NFKB1 protein] (PMID 11826407)
- Salicylates inhibits the reaction [[Lipopolysaccharides co-treated with TNF protein co-treated with IL1B protein] results in increased activity of RELA protein] (PMID 11826407)
- SD 1029 inhibits the reaction [MW167 inhibits the reaction [Lipopolysaccharides results in increased secretion of IL1B protein]] (PMID 37671635)
- Sialic Acids inhibits the reaction [Lipopolysaccharides results in increased expression of IL1B protein] (PMID 24973090)
- Simvastatin inhibits the reaction [Lipopolysaccharides results in increased expression of IL1B mRNA] (PMID 18047562)
- Sirolimus inhibits the reaction [[Zearalenone co-treated with Lipopolysaccharides] results in increased expression of IL1B protein modified form] (PMID 31586597)
- [sodium arsenite co-treated with Lipopolysaccharides] results in increased expression of IL1B mRNA (PMID 33766721)
- [sodium arsenite co-treated with Lipopolysaccharides] results in increased expression of IL1B protein (PMID 35963424)
- T0901317 inhibits the reaction [Lipopolysaccharides results in increased expression of IL1B protein] (PMID 21939782)
- Taurine inhibits the reaction [[Arsenic Trioxide co-treated with Lipopolysaccharides] results in increased expression of IL1B protein] (PMID 30660605)
- Taurine inhibits the reaction [Lipopolysaccharides results in increased secretion of IL1B protein] (PMID 12706339)
- Tigecycline inhibits the reaction [Lipopolysaccharides results in increased expression of IL1B protein] (PMID 23200736)
- Tigecycline inhibits the reaction [Lipopolysaccharides results in increased secretion of IL1B protein] (PMID 23200736)
- Triglycerides promotes the reaction [Lipopolysaccharides results in increased expression of IL1B mRNA] (PMID 18710323)
- VCE-003 inhibits the reaction [Lipopolysaccharides results in increased secretion of IL1B protein] (PMID 22971837)
- [Zearalenone co-treated with Lipopolysaccharides] results in increased expression of IL1B mRNA (PMID 31586597)
- [Zearalenone co-treated with Lipopolysaccharides] results in increased expression of IL1B protein (PMID 31586597)
- [Zearalenone co-treated with Lipopolysaccharides] results in increased expression of IL1B protein modified form (PMID 31586597)
- andrographolide inhibits the reaction [Lipopolysaccharides results in increased expression of IL2 protein] (PMID 38229310)
